KLF4 acts as a negative regulator of wt-CFTR but has its function disrupted in the F508del–CFTR cells
KLF4 Acts as a wt-CFTR Suppressor through an AKT-Mediated Pathway. Luis Sousa, et al. Cells. 2020 Jul;9(7):1607. PMC7408019, F6

KLF4 acts as a negative regulator of wt-CFTR but has its function disrupted in the F508del–CFTR cells. Our data suggest that the AKT pathway is a positive regulator of wt-CFTR while being a negative regulator of F508del–CFTR in a way that is possibly at least partially mediated by KLF4, which in turn seems to be negatively regulated by AKT signaling in wt-CFTR cells. GSK3β, on the other hand, seems to be a negative regulator of CFTR, which is KLF4-dependent in wt-CFTR and KLF4-independent in F508del–CFTR expressing cells.

Possible Homo sapiens genes, matched automatically to the figure's text: CFTR, GSK3B, BAG3, KLF4
Possible Mus musculus genes, matched automatically to the figure's text: ci, Cftr, Gsk3b, Bag3, Klf4
